mismatched  DNA bases
Signalling relations curated in SPIKE. Organism: Homo sapiens.

Downstream: mismatched  DNA bases activates (+) MutS-alpha complex, acting on MSH6 [Buermeyer 1999, PMID 10690417]
Downstream: mismatched  DNA bases activates (+) SSB [Iyer 2006, PMID 16464007]
Interacts with: MutS-alpha complex [PMID 16464007]